Functional roles, each with the reactions it catalyses.

Pyridoxal kinase (EC 2.7.1.35)
  rxn00124: ATP + Pyridoxal <=> ADP + Pyridoxal phosphate + H+
  rxn01396: ATP + Pyridoxol <=> ADP + H+ + Pyridoxine phosphate
  rxn01807: ATP + PM <=> ADP + H+ + Pyridoxamine phosphate
Aspartate aminotransferase (EC 2.6.1.1)
  rxn00260: 2-Oxoglutarate + L-Aspartate <=> L-Glutamate + Oxaloacetate
  rxn00527: 2-Oxoglutarate + L-Tyrosine <=> L-Glutamate + p-hydroxyphenylpyruvate
  rxn02339: 2-Oxoglutarate + 4-Hydroxy-L-glutamate <=> L-Glutamate + 4-Hydroxy-2-oxoglutarate
Glutamate 5-kinase (EC 2.7.2.11)
  rxn00179: ATP + L-Glutamate <=> ADP + L-Glutamyl 5-phosphate
Gamma-glutamyl phosphate reductase (EC 1.2.1.41)
  rxn02373: NADP + Phosphate + L-Glutamate5-semialdehyde <=> NADPH + H+ + L-Glutamyl 5-phosphate
Aspartokinase (EC 2.7.2.4)
  rxn00337: ATP + L-Aspartate <=> ADP + 4-Phospho-L-aspartate
Aspartate-semialdehyde dehydrogenase (EC 1.2.1.11)
  rxn01643: NADP + Phosphate + L-Aspartate4-semialdehyde <=> NADPH + H+ + 4-Phospho-L-aspartate
Ornithine aminotransferase (EC 2.6.1.13)
  rxn00467: 2-Oxoglutarate + Ornithine <=> L-Glutamate + L-Glutamate5-semialdehyde
Delta-1-pyrroline-5-carboxylate dehydrogenase (EC 1.5.1.12)
  rxn00183: H2O + NAD + L-Glutamate5-semialdehyde => NADH + L-Glutamate + 2 H+
  rxn00503: 2 H2O + NAD + 1-Pyrroline-5-carboxylate => NADH + L-Glutamate + H+
Glucosamine--fructose-6-phosphate aminotransferase [isomerizing] (EC 2.6.1.16)
  rxn00555: L-Glutamine + D-fructose-6-phosphate <=> L-Glutamate + D-Glucosamine phosphate
Acetylornithine aminotransferase (EC 2.6.1.11)
  rxn01637: 2-Oxoglutarate + N-Acetylornithine <=> L-Glutamate + 2-Acetamido-5-oxopentanoate
Ornithine cyclodeaminase (EC 4.3.1.12)
  rxn00471: Ornithine => NH3 + L-Proline
Proline racemase (EC 5.1.1.4)
  rxn00933: L-Proline <=> D-Proline
Serine hydroxymethyltransferase (EC 2.1.2.1)
  rxn00692: H2O + Glycine + 5-10-Methylenetetrahydrofolate <=> L-Serine + Tetrahydrofolate
Valine--pyruvate aminotransferase (EC 2.6.1.66)
  rxn00904: Pyruvate + L-Valine <=> L-Alanine + 3-Methyl-2-oxobutanoate
Pyrroline-5-carboxylate reductase (EC 1.5.1.2)
  rxn00929: NADH + 2 H+ + 1-Pyrroline-5-carboxylate => NAD + L-Proline
  rxn00931: NADPH + 2 H+ + 1-Pyrroline-5-carboxylate => NADP + L-Proline
Pyrroline-5-carboxylate reductase (EC 1.5.1.2), ProG-like
  rxn00929: NADH + 2 H+ + 1-Pyrroline-5-carboxylate => NAD + L-Proline
  rxn00931: NADPH + 2 H+ + 1-Pyrroline-5-carboxylate => NADP + L-Proline
  rxn02356: NADH + 2 H+ + 3-Hydroxy-L-1-pyrroline-5-carboxylate => NAD + trans-4-Hydroxy-L-proline
  rxn02358: NADPH + 2 H+ + 3-Hydroxy-L-1-pyrroline-5-carboxylate => NADP + trans-4-Hydroxy-L-proline
Homoserine dehydrogenase (EC 1.1.1.3)
  rxn01301: NAD + L-Homoserine <=> NADH + H+ + L-Aspartate4-semialdehyde
  rxn01302: NADP + L-Homoserine <=> NADPH + H+ + L-Aspartate4-semialdehyde
Homoserine O-acetyltransferase (EC 2.3.1.31)
  rxn01303: Acetyl-CoA + L-Homoserine => CoA + O-Acetyl-L-homoserine
Glutamate-1-semialdehyde aminotransferase (EC 5.4.3.8)
  rxn01629: 5-Aminolevulinate <=> L-Glutamate1-semialdehyde
Proline dehydrogenase (EC 1.5.99.8) (Proline oxidase)
  rxn02359: H+ + FADH2 + 3-Hydroxy-L-1-pyrroline-5-carboxylate => FAD + trans-4-Hydroxy-L-proline
  rxn09188: H+ + FADH2 + 1-Pyrroline-5-carboxylate => FAD + L-Proline
LL-diaminopimelate aminotransferase (EC 2.6.1.83), predicted alternative
  rxn07441: 2-Oxoglutarate + LL-2,6-Diaminopimelate => H2O + L-Glutamate + H+ + tetrahydrodipicolinate

Name of this SEED subsystem: PROSC
Class: Experimental Subsystems > Plant-Prokaryote DOE project